N(omega)-methyl-L-arginine + NADH + O2 + H(+) = N(delta)-hydroxy-N(omega)-methyl-L-arginine + NAD(+) + H2O
Rhea reaction RHEA:69056

Left side:
- N(omega)-methyl-L-arginine [(2S)-2-ammonio-5-{[iminio(methylamino)methyl]amino}pentanoate]: CHEBI:114953; formula C7H17N4O2, charge 1; SMILES CNC(=[NH2+])NCCC[C@H]([NH3+])C(=O)[O-]
- NADH [NADH(2−)]: CHEBI:57945; formula C21H27N7O14P2, charge -2; SMILES NC(=O)C1=CN([C@@H]2O[C@H](COP(=O)([O-])OP(=O)([O-])OC[C@H]3O[C@@H](n4cnc5c(N)ncnc54)[C@H](O)[C@@H]3O)[C@@H](O)[C@H]2O)C=CC1
- O2 [dioxygen]: CHEBI:15379; formula O2, charge 0; SMILES O=O
- H(+) [hydron]: CHEBI:15378; formula H, charge 1; SMILES [H+]
Right side:
- N(delta)-hydroxy-N(omega)-methyl-L-arginine [Nδ-hydroxy-Nω-methyl-L-argininium]: CHEBI:143207; formula C7H17N4O3, charge 1; SMILES CNC(=[NH2+])N(O)CCC[C@H]([NH3+])C(=O)[O-]
- NAD(+) [NAD(1−)]: CHEBI:57540; formula C21H26N7O14P2, charge -1; SMILES NC(=O)c1ccc[n+]([C@@H]2O[C@H](COP(=O)([O-])OP(=O)([O-])OC[C@H]3O[C@@H](n4cnc5c(N)ncnc54)[C@H](O)[C@@H]3O)[C@@H](O)[C@H]2O)c1
- H2O [water]: CHEBI:15377; formula H2O, charge 0; SMILES O
Reaction SMILES (left to right): CNC(=[NH2+])NCCC[C@H]([NH3+])C(=O)[O-].NC(=O)C1=CN([C@@H]2O[C@H](COP(=O)([O-])OP(=O)([O-])OC[C@H]3O[C@@H](N4C=NC5=C4N=CN=C5N)[C@H](O)[C@@H]3O)[C@@H](O)[C@H]2O)C=CC1.O=O.[H+]>>CNC(=[NH2+])N(O)CCC[C@H]([NH3+])C(=O)[O-].NC(=O)C1=CC=C[N+]([C@@H]2O[C@H](COP(=O)([O-])OP(=O)([O-])OC[C@H]3O[C@@H](N4C=NC5=C4N=CN=C5N)[C@H](O)[C@@H]3O)[C@@H](O)[C@H]2O)=C1.[H]O[H]
Status: approved, chemically balanced.
Cross-references: MetaCyc RXN-22534; KEGG R12922
Comment: RHEA:69056 part of RHEA:69052

Enzymes curated in Swiss-Prot (1 proteins, 1 organisms):
- Streptomyces achromogenes subsp. streptozoticus: sznF, Nitrosourea synthase (A0A411MR89; physiological direction left-to-right; experimental; PMID:30728519, PMID:30763082, PMID:32511919)

Literature: PMID:33468680, PMID:30728519, PMID:30763082, PMID:32511919, PMID:34004115
